Pathway figure: Ablation of p21-Activated Kinase-1 in Mice Promotes Isoproterenol-Induced Cardiac Hypertrophy in Association with Activation of Erk1/2 and Inhibition of Protein Phosphatase 2A
Paper: Ablation of p21-Activated Kinase-1 in Mice Promotes Isoproterenol-Induced Cardiac Hypertrophy in Association with Activation of Erk1/2 and Inhibition of Protein Phosphatase 2A. Domenico M. Taglieri, et al. J Mol Cell Cardiol. ;51(6):988-996. PMC3208757, F6

Caption: A, In the presence of Pak-1, ISO stimulation of the β-adrenercic receptor activates protein kinase A (PKA) signaling via activation of heterotrimeric G protein (α, β, and γ) and adenylate cyclase (AC). Also, ISO stimulation of the β-adrenercic receptor activates Erk1/2 signaling pathway via β-arrestin-mediated transactivation of the Epidermal Growth Factor receptor (EGFr). Active PKA activates Pak-1 by promoting Pak-1 autophosphorylation; in turn, active Pak-1 mediates PP2A conformational change and autodephosphorylation leading to PP2A activation. The now active PP2A induces dephosphorylation and reduced activation of Erk1/2, resulting in attenuation of cardiac hypertrophy. B, In the absence of Pak-1, Pak-1/PP2A-mediated inhibition of Erk-1/2 is lost (//), resulting in enhanced, Erk1/2-mediated cardiac hypertrophy. The dotted line proposes a potential PKA-mediated mechanism through which PP2A phosphorylation and inactivation may occur when Pak-1 is absent.
